Relations of Homo sapiens MIR4798 in Comparative Toxicogenomics Database, through Pathway Commons

MIR4798 is affected by sodium arsenite [PMID 34032870].